L-threonine degradation via oxydo-reductase pathway in Shewanella sp. (strain W3-18-1)

Class: Amino-acid degradation

Sub-pathway: glycine from L-threonine
Step 1 of 2: L-threonine 3-dehydrogenase, gene tdh (Sputw3181_0049), UniProt A1RE07, EC 1.1.1.103
  L-threonine + NAD(+) = (2S)-2-amino-3-oxobutanoate + NADH + H(+) [RHEA:13161]
  Cofactors: Zn(2+)
  Location: Cytoplasm
  Function: Catalyzes the NAD(+)-dependent oxidation of L-threonine to 2-amino-3-ketobutyrate.
  Evidence for the pathway: by sequence model
